Curated chemical-gene interactions, Comparative Toxicogenomics Database
Organism: Homo sapiens

The compound analog results in decreased activity of protein:
- CYP17A1 (PMID 11118046)

Interactions in context:
- the compound analog binds to and results in increased activity of AR protein (PMID 11118046)
- the compound analog inhibits the reaction [Dihydrotestosterone results in increased activity of AR protein] (PMID 11118046)
- the compound analog inhibits the reaction [Metribolone binds to AR protein] (PMID 11118046)

Effects on cell and tissue processes:
- the compound analog results in decreased androgen biosynthetic process, in Prostate, Cell Line, Tumor (PMID 11118046)
- [the compound analog results in decreased androgen biosynthetic process] which results in decreased chemical synthesis of Dihydrotestosterone, in Prostate, Cell Line, Tumor (PMID 11118046)
- the compound analog inhibits the reaction [Dihydrotestosterone results in increased positive regulation of cell population proliferation], in Prostate, Cell Line, Tumor (PMID 11118046)
- the compound analog inhibits the reaction [Testosterone results in increased positive regulation of cell population proliferation], in Prostate, Cell Line, Tumor (PMID 11118046)
- the compound analog results in increased positive regulation of cell population proliferation, in Prostate, Cell Line, Tumor (PMID 11118046)
- the compound analog results in decreased positive regulation of testosterone secretion, in Serum (PMID 11118046)

Compound: 4,16-androstadien-3-one (MeSH C003524)
